A glycan

Properties
- Composition: (GalNAc)3 (GlcNAc)1 (LRha)1 (*)2

The glycan described above: (GalNAc)3 (GlcNAc)1 (LRha)1 (*)2
KEGG glycan G12657

Cross-references
- GlyTouCan: G07374GX
- JCGGDB: JCGG-STR017089

References
- Landersjo C et al. Structural analysis of the O-antigenic polysaccharide from the enteropathogenic Escherichia coli O142. Eur J Biochem 244:449-53 (1997) PMID:9119011
